MNXR202580: reaction in the MetaNetX namespace

Reaction: NADH + H(+) + heptan-2-one + NH4(+) = (2S)-heptan-2-amine + NAD(+) + H2O
Mass and charge balanced.
Compounds:
- NADH (MNXM10; chebi:57945), C21H27N7O14P2, charge -2, SMILES NC(=O)C1=CN([C@@H]2O[C@H](COP(=O)([O-])OP(=O)([O-])OC[C@H]3O[C@@H](N4C=NC5=C4N=CN=C5N)[C@H](O)[C@@H]3O)[C@@H](O)[C@H]2O)C=CC1
- H(+) (MNXM1; mnx:PROTON), H, charge 1, SMILES [H+]
- heptan-2-one (MNXM56141; chebi:5672), C7H14O, charge 0, SMILES CCCCCC(C)=O
- NH4(+) (MNXM729302; chebi:28938), H4N, charge 1, SMILES [H][N+]([H])([H])[H]
- (2S)-heptan-2-amine (MNXM1379589; chebi:195504), C7H18N, charge 1, SMILES CCCCC[C@H](C)[NH3+]
- NAD(+) (MNXM8; chebi:57540), C21H26N7O14P2, charge -1, SMILES NC(=O)C1=CC=C[N+]([C@@H]2O[C@H](COP(=O)([O-])OP(=O)([O-])OC[C@H]3O[C@@H](N4C=NC5=C4N=CN=C5N)[C@H](O)[C@@H]3O)[C@@H](O)[C@H]2O)=C1
- H2O (WATER; mnx:WATER), H2O, charge 0, SMILES [H]O[H]

The same reaction in each source database:
- Rhea 77035: (2S)-heptan-2-amine + NAD(+) + H2O = heptan-2-one + NH4(+) + NADH + H(+)
